Category: Familial Colorectal Cancer Type X
Organism: Homo sapiens
Source: DisGeNet, disease

Members (3):
BMPR1A, RPS20, SEMA4A